Source: MetaCyc pathway diagram

Processes:
1. 3-methyl-2-oxobutanoate + H2O + a 5,10-methylenetetrahydrofolate <=> a tetrahydrofolate + 2-dehydropantoate
   catalysed by: PanB (needs or is activated by Mg2+) (inhibited by tetrahydropteroyl mono-L-glutamate, (R)-pantothenate, formaldehyde, 3-methyl-2-butanone, pyruvate, isovalerate, D-valine, val, coenzyme A, (R)-pantoate); 3-methyl-2-oxobutanoate hydroxymethyltransferase; KPHMT [mitochondrion]
2. H+ + NADPH + 2-dehydropantoate => NADP+ + (R)-pantoate
   catalysed by: PanG; IlvC
3. ATP + β-alanine + (R)-pantoate => AMP + (R)-pantothenate + H+ + diphosphate
   catalysed by: pantoate β-alanine ligase; PtS; pantoate:β-alanine ligase (needs or is activated by palmitate) (inhibited by (R)-pantoate); PanC (needs or is activated by K+, Mg2+) (inhibited by 3,3-dimethyl-2-oxobutyric acid 5-(6-aminopurin-9-yl)-3,4-dihydroxytetrahydrofuran-2-ylmethyl ester)
4. ATP + (R)-pantothenate => (R)-4'-phosphopantothenate + H+ + ADP
   catalysed by: pantothenate kinase; hPanK; hPanK3; hPANK2; CoaA (needs or is activated by Mg2+) (inhibited by N5-Pan, coenzyme A, N7-Pan); hPanK4; pantothenate kinase 1

Pathway name: phosphopantothenate biosynthesis I

Identifier: PANTO-PWY
